Organism: Lactiplantibacillus plantarum (strain ATCC BAA-793 / NCIMB 8826 / WCFS1) (Lactobacillus plantarum)

Member: D-alanine--D-alanyl carrier protein ligase, gene dltA (lp_2019), UniProt Q88VM6, EC 6.2.1.54
  holo-[D-alanyl-carrier protein] + D-alanine + ATP = D-alanyl-[D-alanyl-carrier protein] + AMP + diphosphate [RHEA:55132]
  Location: Cytoplasm
  Evidence for the pathway: by sequence model
Member: D-alanyl carrier protein 1, gene dltC1 (lp_2017), UniProt Q88VM8
  Location: Cytoplasm
  Function: Carrier protein involved in the D-alanylation of lipoteichoic acid (LTA). The loading of thioester-linked D-alanine onto DltC is catalyzed by D-alanine--D-alanyl carrier protein ligase DltA. The DltC-carried D-alanyl group is further transferred to cell membrane phosphatidylglycerol (PG) by forming an ester bond, probably catalyzed by DltD. D-alanylation of LTA plays an important role in modulating the properties of the cell wall in Gram-positive bacteria, influencing the net charge of the cell wall.
  Evidence for the pathway: by sequence model
Member: D-alanyl carrier protein 2, gene dltC2 (lp_1406), UniProt Q88X40
  Location: Cytoplasm
  Function: Carrier protein involved in the D-alanylation of lipoteichoic acid (LTA). The loading of thioester-linked D-alanine onto DltC is catalyzed by D-alanine--D-alanyl carrier protein ligase DltA. The DltC-carried D-alanyl group is further transferred to cell membrane phosphatidylglycerol (PG) by forming an ester bond, probably catalyzed by DltD. D-alanylation of LTA plays an important role in modulating the properties of the cell wall in Gram-positive bacteria, influencing the net charge of the cell wall.
  Evidence for the pathway: by sequence model

Pathway: lipoteichoic acid biosynthesis (cell wall biogenesis) in Lactiplantibacillus plantarum (strain ATCC BAA-793 / NCIMB 8826 / WCFS1) (Lactobacillus plantarum).
